phycoerythrobilin biosynthesis I

Source: MetaCyc pathway diagram

Identifier: PWY-5915

Processes:
1. 6 a reduced ferredoxin [iron-sulfur] cluster + ferroheme b + 3 O2 + 8 H+ => CO + Fe2+ + 3 H2O + (Z,Z)-biliverdin-IX α + 6 an oxidized ferredoxin [iron-sulfur] cluster
   catalysed by: all1897; heme oxygenase [chloroplast]; gll0410; BphO; SYNW0171; At2g26670 [chloroplast]; HemO; HmuO; heme oxygenase; heme oxygenase 1
2. (Z,Z)-biliverdin-IX α + 2 a reduced ferredoxin [iron-sulfur] cluster + 2 H+ => 2 an oxidized ferredoxin [iron-sulfur] cluster + 15,16-dihydrobiliverdin
   catalysed by: PebA
3. 2 H+ + 15,16-dihydrobiliverdin + 2 a reduced ferredoxin [iron-sulfur] cluster => (3Z)-phycoerythrobilin + 2 an oxidized ferredoxin [iron-sulfur] cluster
   catalysed by: PebB
4. (3Z)-phycoerythrobilin => (2R,3E)-phycoerythrobilin
